Regulation of neural retina development enabled by ube3d Drer
Organism: Danio rerio
Type: Gene Ontology causal activity model
Gene products: ube3d

Activities:
1. activity of ube3d [PMID 32200270]
   is causally upstream of or within regulation of neural retina development [PMID 32200270]
2. activity of ube3d [PMID 32200270]
   is causally upstream of or within regulation of melanosome transport [PMID 32200270]
3. activity of ube3d [PMID 32200270]
   is causally upstream of or within regulation of angiogenesis [PMID 32200270]
Other statements:
- molecular_function
- regulation of neural retina development
- ube3d